Organism: Homo sapiens
Location: Membrane; Multi-pass membrane protein
General function: Involved in transporter activity
Specific function: High-affinity sodium/citrate cotransporter that mediates citrate entry into cells. The transport process is electrogenic; it is the trivalent form of citrate rather than the divalent form that is recognized as a substrate. May facilitate the utilization of circulating citrate for the generation of metabolic energy and for the synthesis of fatty acids and cholesterol
Domains: Na_sulph_symp (PF00939)

## Associated metabolites
Sodium

## Gene Ontology
Component: cell part; membrane
Function: transporter activity
Process: sodium ion transport; monovalent inorganic cation transport; transmembrane transport; cation transport; ion transport; transport; establishment of localization

## References
PMID 19159218, PMID 14702039, PMID 15489334, PMID 12445824

Protein: Solute carrier family 13 member 5 (gene SLC13A5, UniProt Q86YT5, HMDBP06649, locus 17p13.1); also called Na(+)/citrate cotransporter, NaCT, Sodium-coupled citrate transporter, Sodium-dependent citrate transporter